Pathway: oxalate degradation
Organism: Shigella sonnei (strain Ss046)

Class: Metabolic intermediate degradation

Sub-pathway: CO(2) and formate from oxalate
Step 1 of 2: Formyl-CoA:oxalate CoA-transferase, gene frc (SSON_2465), UniProt Q3YZF6, EC 2.8.3.16
  formyl-CoA + oxalate = oxalyl-CoA + formate [RHEA:16545]
  Evidence for the pathway: by sequence model
